Phospholipid metabolism in Hydrogenovibrio crunogenus (strain DSM 25203 / XCL-2) (Thiomicrospira crunogena)

Class: Lipid metabolism

Member: Phosphate acyltransferase, gene plsX (Tcr_0709), UniProt Q31HR8, EC 2.3.1.274
  a fatty acyl-[ACP] + phosphate = an acyl phosphate + holo-[ACP] [RHEA:42292]
  Location: Cytoplasm
  Function: Catalyzes the reversible formation of acyl-phosphate (acyl-PO(4)) from acyl-[acyl-carrier-protein] (acyl-ACP). This enzyme utilizes acyl-ACP as fatty acyl donor, but not acyl-CoA.
  Evidence for the pathway: by sequence model
Member: Glycerol-3-phosphate acyltransferase, gene plsY (Tcr_1811), UniProt Q31EM0, EC 2.3.1.275
  an acyl phosphate + sn-glycerol 3-phosphate = a 1-acyl-sn-glycero-3-phosphate + phosphate [RHEA:34075]
  Location: Cell inner membrane; Multi-pass membrane protein
  Evidence for the pathway: by sequence model
